Relations of Homo sapiens HBEGF in Comparative Toxicogenomics Database, through Pathway Commons
This database curates links between chemicals and genes. Its gene-to-gene pairs are inferred by rule, often only because both genes are linked to the same chemical, so the cited papers may not show a direct effect.

HBEGF catalyses a step that precedes the step catalysed by IL1B [PMID 19193634].
HBEGF changes the state of AKT1 [PMID 1374684, 1381348, 2466336, 2833705, 7543144, 7624799 and 116 more]; ATP5PF [PMID 15949477, 19193634]; BCL2 [PMID 17136320, 19193634]; BID [PMID 19193634, 19464277, 23660334]; CASP3 [PMID 19193634, 19464277, 23660334, 26884717]; EGFR [PMID 1688559, 1706616, 2022652, 2543678, 7478576, 7556068 and 33 more]; IL2 [PMID 19193634, 22429591]; MAPK1 [PMID 18787115, 22553343]; MAPK3 [PMID 18787115, 22553343]; MAPK8; MMP2 [PMID 11929863, 17561096, 19193634]; PARP1 [PMID 19193634, 24100277]; PRNP [PMID 19193634, 19697239]; PTK2 [PMID 10806474, 15090535, 16124896, 16239258, 16835357, 17888894 and 10 more]; TGFA [PMID 24555532]; TP53 [PMID 17136320, 19193634, 22886373].
HBEGF controls consumption of ethanol [PMID 19193634].
HBEGF controls expression of CCND1 [PMID 31616959]; FUT4 [PMID 19919524]; POU5F1 [PMID 19919524].
HBEGF controls production of reactive oxygen species [PMID 19193634].
HBEGF has its expression controlled by AGT; EGF [PMID 24758408]; ESR2 [PMID 19059307]; NOG [PMID 27188386]; NR1I2 [PMID 21127053]; TNF.
HBEGF has its state changed by ARSB [PMID 12221095, 29794138]; CA1 [PMID 12972402, 23720494]; CXCL8; EGF [PMID 1502195, 12972402]; HSPA1B [PMID 12972402, 16513158]; IFNA1 [PMID 12972402, 16005709]; IFNA13 [PMID 12972402, 16005709]; IFNG [PMID 12972402, 19306086]; IL1A [PMID 1502195, 9278552, 12972402]; IL1B [PMID 1502195, 12972402]; IL6 [PMID 12972402, 16513158, 20471814, 21333594]; LEP [PMID 10965932, 12972402]; MCOLN1 [PMID 12972402, 20864526]; MIR182 [PMID 12972402, 22045813]; MIR183 [PMID 12972402, 22045813]; MIR96 [PMID 12972402, 22045813]; NBDY [PMID 12972402, 23720494]; NGB [PMID 12972402, 19154338]; PPCDC [PMID 12972402, 23720494]; PSEN1 [PMID 12972402, 21239495]; SLC11A2 [PMID 12972402, 19306086]; SLC30A1 [PMID 12972402, 18615482]; SLC30A2 [PMID 12972402, 17065149, 17126599, 17349999, 19494234, 19496757]; SLC30A3 [PMID 12972402, 17349999]; SLC30A5 [PMID 12972402, 17234632].
HBEGF has its state changed by SLC30A8 [PMID 12972402, 16984975]; SLC39A1 [PMID 11301334, 12888280, 12972402, 14525987, 15322118, 17126599 and 1 more]; SLC39A4 [PMID 12801924, 12972402, 14709598, 15322118, 17126599, 17202136]; SLC39A6 [PMID 12839489, 12972402, 17126599, 18272141]; SLC39A8 [PMID 12972402, 18390834]; TNF [PMID 7532385, 12972402, 16513158, 19306086]; TRPM7 [PMID 12972402, 30770447]; TRPV5 [PMID 12972402, 23968883]; TRPV6 [PMID 12972402, 21146870].
HBEGF is affected by (-)-epigallocatechin 3-gallate [PMID 22079256, 26800359]; 1,10-phenanthroline [PMID 26800359]; 1-nitropyrene [PMID 19041380]; 17beta-estradiol [PMID 24758408, 25210133, 31614463, 32145629]; 2,3,7,8-tetrachlorodibenzodioxine [PMID 20106945, 21632981, 23196670, 33387578]; 2-(2-amino-3-methoxyphenyl)chromen-4-one [PMID 11159045, 12676768, 26800359, 31616959]; 3,3',4,4',5-pentachlorobiphenyl [PMID 23146750, 23196670]; 3,3',4,4'-tetrachlorobiphenyl [PMID 20638727]; 4-hydroxynon-2-enal [PMID 12419474]; 9-cis-retinoic acid [PMID 15982314]; Arsenic Trioxide [PMID 25258189, 26705709]; BKM120 [PMID 36139627]; CGP 52608 [PMID 28238834]; Copper [PMID 20971185, 24690739]; Dasatinib [PMID 20579391]; Delta(9)-tetrahydrocannabinol [PMID 29691375]; H2O [PMID 26800359]; Lactic Acid [PMID 30851411]; Licochalcone B [PMID 33647349]; N(alpha)-methyl-L-tryptophan [PMID 31054353]; N-Nitrosopyrrolidine [PMID 32234424]; N-acetyl-L-cysteine [PMID 12676768]; PX-866 [PMID 27017931]; SB 203580 [PMID 11159045, 12676768, 26800359]; Silver [PMID 26014281].
HBEGF is affected by Water [PMID 26800359]; Zinc deficiency [PMID 12972402, 16979875, 18593933]; acrolein [PMID 32699268]; acrylamide [PMID 32763439]; actinomycin D [PMID 26800359]; aflatoxin B1 [PMID 19770486, 20106945, 21641981, 22100608, 33354967]; aldehyde [PMID 25014914]; all-trans-4-oxoretinoic acid [PMID 15982314]; all-trans-retinal [PMID 16470170]; all-trans-retinoic acid [PMID 10075925, 12223961, 15866332, 15894607, 15982314, 16249480 and 4 more]; all-trans-retinol [PMID 19648781]; alpha-pinene [PMID 32699268]; anthra[1,9-cd]pyrazol-6(2H)-one [PMID 19193634, 26800359]; apigenin [PMID 26800359]; aristolochic acid A [PMID 33212167]; arsenite(3-) [PMID 31616959]; benzo[a]pyrene [PMID 20106945, 21632981, 22228805, 27901495, 32234424, 32417428 and 1 more]; benzo[a]pyrene diol epoxide I [PMID 19150397, 20382639]; bis(2-chloroethyl) sulfide [PMID 15674843, 16173061, 27617619]; bisphenol A [PMID 25181051, 29275510]; bleomycin A2 [PMID 18684396]; butan-1-ol [PMID 29432896]; butanal [PMID 26079696]; butane-2,3-dione [PMID 30851105]; cadmium atom [PMID 31468104].
HBEGF is affected by calcitriol [PMID 16002434, 21592394]; cannabidiol [PMID 31518892, 33244087]; cannabinoid [PMID 31250491]; carbamazepine [PMID 24752500]; chloropicrin [PMID 26352163]; cholesterol [PMID 26296894]; chondroitin sulfate; chromium(6+) [PMID 30690063]; cobalt dichloride [PMID 26800359]; copper(II) sulfate [PMID 19549813]; crocidolite asbestos [PMID 18687144]; cyanidin [PMID 26800359]; cycloheximide [PMID 15228094]; cyclosporin A [PMID 20106945, 22147139, 25562108, 27989131]; dermatan sulfate; diallyl disulfide [PMID 36758788]; diallyl trisulfide [PMID 34995734]; diclofenac [PMID 24752500]; dimethylarsinous acid [PMID 16507463, 23487506]; dioxygen [PMID 19193634]; disulfiram [PMID 24690739]; divanadium pentaoxide [PMID 11159045, 12676768, 17459161]; dorsomorphin [PMID 27188386]; doxorubicin [PMID 15033991, 29803840]; erlotinib hydrochloride [PMID 22553343].
HBEGF is affected by ethanol [PMID 29432896]; etoposide [PMID 15228094]; formaldehyde [PMID 27664576]; gefitinib [PMID 15723263]; hydrogen peroxide [PMID 12676768, 26339600, 26800359, 32949572]; hydroquinone [PMID 31256213]; irinotecan [PMID 15723263]; isotretinoin [PMID 15982314]; lead(0) [PMID 28903495]; leflunomide [PMID 28988120]; lipopolysaccharide [PMID 18684396, 25613284]; luteolin [PMID 26800359]; malathion [PMID 37047231]; medroxyprogesterone acetate [PMID 20843944]; methylarsonous acid [PMID 20886546, 22108045]; methylisothiazolinone [PMID 31629900]; methylmercury chloride [PMID 28001369]; motexafin gadolinium [PMID 16357179]; myricetin [PMID 26800359]; nickel atom [PMID 25583101]; ozone [PMID 32699268]; paracetamol [PMID 21420995, 29067470, 33387578]; pentanal [PMID 26079696]; perfluorooctanoic acid [PMID 36326898]; perfluoroundecanoic acid [PMID 32916415].
HBEGF is affected by phenobarbital [PMID 19159669]; phenylmercury acetate [PMID 26272509, 27188386]; phorbol 13-acetate 12-myristate [PMID 10910055, 16979875]; potassium chromate [PMID 22079256, 22714537]; propanal [PMID 26079696]; quercetin [PMID 21632981, 26800359]; raloxifene hydrochloride [PMID 19059307, 27017931]; rifampicin [PMID 21127053]; silicon dioxide [PMID 25895662]; sodium arsenite [PMID 10910055, 12760830, 16966095, 19168569, 20886546, 29228391 and 3 more]; sodium chloride [PMID 26800359]; sotorasib [PMID 36139627]; sucrose [PMID 26800359]; sunitinib [PMID 31533062]; tamoxifen [PMID 19059307, 24758408]; tebuconazole [PMID 26852204]; tert-butyl hydroperoxide [PMID 12419474]; testosterone [PMID 21592394]; thapsigargin [PMID 29453283]; thimerosal [PMID 16870260]; titanium dioxide [PMID 34973136]; trametinib [PMID 36139627]; trichostatin A [PMID 26705709]; tyrphostin AG 1478 [PMID 11159045, 26800359]; urethane [PMID 28818685].
HBEGF is affected by valproic acid [PMID 23179753, 25979313, 27645313, 28001369, 29154799]; valsartan [PMID 19225232]; vanadyl sulfate [PMID 16330358, 18684396]; versicolorin A [PMID 32106047]; volatile organic compound [PMID 32699268]; zinc acetate [PMID 16357179].
HBEGF is in a complex with RORA.